NYX
Organism: Homo sapiens
Protein name: Nyctalopin

Receptors in cell-cell communication lists:
- TRPM1 (Transient receptor potential cation channel subfamily M member 1): listed by NicheNet v2